RPS13 (ribosomal protein S13)
Signalling relations curated in SPIKE. Organism: Homo sapiens.

Member of: 40S ribosomal complex (complex); Ribosomal proteins (family)
Interacts with: MAP3K1 (Y2H) [PMID 14743216, 17145710]; ACTB (Y2H) [PMID 17145710]; NFKB2 (Y2H) [PMID 14743216, 17145710]; PDCD4 (IP) [PMID 16189514]; GRB2 (Y2H) [PMID 17145710]; MAP3K14 (Y2H) [PMID 14743216, 17145710]; RELA (Y2H) [PMID 14743216, 17145710]